Variant codes:

1 = organism contains a clear homolog of RelA or/and SpotT enzyme
-1 = no RelA or SpoT homologs can be asserted in a genome

The stringent response is a temporary inhibition of the synthesis of rRNA and tRNA when the cells are (i) starved for an amino acid, or (ii) are under carbon and energy limitation. It is mediated by signaling molecules guanosine tetraphosphate (ppGpp) and, to a lesser extend, guanosine pentaphosphate (pppGpp), which together are referred to as (p)ppGpp.
Synthesis of (p)ppGpp in E. coli occurs in two ways. One route is mediated by RelA, a (p)ppGpp synthetase I - ribosome associated protein, which catalyzes the transfer of a pyrophosphoryl group from ATP to either GTP or GDP, producing pppGpp or ppGpp in response to ribosome “idling”. This happens when a ribosome is stalled due to insufficient supply of aminoacylated tRNA, caused by the starvation for amino acid(s). In E. coli the pppGpp, generated by RelA, is subsequently degraded to ppGpp by Guanosine-5'-triphosphate,3'-diphosphate pyrophosphatase, encoded by the gpp gene.

The cellular level of (p)ppGpp is influenced also by its degradation, catalyzed by guanosine-3',5'-bis(diphosphate) 3'-pyrophosphohydrolase SpoT

The second, RelA independent pathway of (p)ppGpp biosynthesis is mediated by SpoT protein. SpoT is believed to be a bifunctional enzyme, that both, synthesizes and degrades (p)ppGpp. The ratio of biosynthesis and degradation is somehow regulated by carbon and energy limitation (reviewed in refs. 1, 2)

Situation in Archaea is very different. According to (Cellini et al., 2004): (p)ppGpp appears to be completely absent from the Archaea and thus constitutes an additional feature that distinguishes the Bacteria from the Archaea. However, (1) stringency is widespread in wild-type thermoacidophilic archaea; (2) in the crenarchaeal species stringent control (SC) depends on the deaminoacylation of tRNA; (3) in the strains analyzed ppGpp is not produced during normal growth nor during the stringent reaction; it is therefore not an effector either of SC over sRNA synthesis or of growth control (Cellini et al., 2004)

Several AUXILIARY Functional Roles were included in this Subsystem based merely on the conserved co-localization of the corresponding genes with relA or spoT. Notably, phosphoribosyltransferase, which catalyzes reversible transfer of the phosphoribosyl group from 5-phospho--D-ribosyl 1-pyrophosphate (PRPP) to adenine (or guanine, or hypoxanthine) is located in the vicinity of relA homologs (and spoT - to a lesser extend) in many diverse genomes.

These are the curators' notes on the SEED subsystem Stringent Response, (p)ppGpp metabolism.